Model summarizing the effects of the VL/A and KKVL/A mutations on Krz-GPCR interactions and cellular contractility
Structure-function analysis of β-arrestin Kurtz reveals a critical role of receptor interactions in downregulation of GPCR signaling in vivo. Fei Chai, et al. Dev Biol. ;455(2):409-419. PMC6842422, F5

(A) In wild type Fog-Mist signaling, the G protein Cta transmits the signal from the Mist receptor activated by its ligand Fog. Mist is then phosphorylated by Gprk2, followed by an interaction with Krz that properly terminates signaling. (B) The finger loop mutation (VL/A) interferes with the ability of Krz to uncouple Mist from Cta, while still allowing partial association with the Gprk2-phosphorylated residues in the receptor tail. Combination of the finger loop and phosphate sensor mutations (KKVL/A) leads to inability of Krz to associate with the receptor. Both the VL/A and KKVL/A mutations result in hyperactivity of the Fog-Mist signaling pathway, leading to excessive cellular contractility.
